Ferulate + H2O <=> 3-Hydroxy-3-(4-hydroxy-3-methoxyphenyl)propanoate
KEGG reaction R13322

Equation
Ferulate + H2O <=> 3-Hydroxy-3-(4-hydroxy-3-methoxyphenyl)propanoate

Compounds
* H2O (C00001, H2O)
* Ferulate (C01494, C10H10O4)
* 3-Hydroxy-3-(4-hydroxy-3-methoxyphenyl)propanoate (C22892, C10H12O5)

Enzymes
* ferulate hydratase/lyase (EC 4.1.2.65)

Comment
* the first step of two-step reaction (see R13324, R13322+R13323)
